Candidate Homo sapiens genes, from OCR of the figure and alias matching: DKK4, DKK3, DKK2, DKK1, CKAP4, ZDHHC2

Caption: The DKK1–CKAP4 axis as a novel molecular target for cancer therapy and future perspectives. Upon binding to CKAP4, DKK1 promotes cancer cell proliferation through the activation of PI3K and Akt. Anti‐CKAP4 antibody inhibits the binding of DKK1 to CKAP4 and xenograft tumour formation. There are questions to be addressed. (1) ‘Trafficking routes’: it is unclear how subcellular localization of CKAP4 is regulated. Although CKAP4 functions as a receptor, CKAP4 is mainly localized to the ER. Post‐translational modification, such as palmitoylation at Cys100 by DHHC2, could be involved in the subcellular localization of CKAP4. (2) ‘Other Dkk family members’: it is unknown whether other DKK family members also act as a ligand for CKAP4. Since CRD‐1 is conserved among the four DKK genes, DKK2, 3 and 4 would interact with CKAP4. (3) ‘Ligand specificity’: Although several ligands for CKAP4 other than DKK1 have been identified, the specificity of the binding between CKAP4 and ligands has not been addressed. See details in the text.
Paper: The Dickkopf1‐cytoskeleton‐associated protein 4 axis creates a novel signalling pathway and may represent a molecular target for cancer therapy. Akira Kikuchi, et al. Br J Pharmacol. 2017 Dec;174(24):4651-4665. PMC5727324, F6
Pathway figure: DKK1–CKAP4 axis as a novel molecular target for cancer therapy and future perspectives
